ARHGAP33: pathway-derived functional interactions
Reactome functional interaction network. Organism: Homo sapiens.

- ARHGAP33 is functionally linked, without direction, to [same complex, shared input] RHOQ.